Ether lipid biosynthesis in Homo sapiens (Human)

Class: Glycerolipid metabolism

Member: Alkyldihydroxyacetonephosphate synthase, peroxisomal, gene AGPS, UniProt O00116, EC 2.5.1.26
  a long chain fatty alcohol + a 1-acylglycerone 3-phosphate => a 1-O-alkylglycerone 3-phosphate + a long-chain fatty acid + H(+) [RHEA:36171] PMID:8399344, PMID:9553082
  1-hexadecanoylglycerone 3-phosphate + hexadecan-1-ol => 1-O-hexadecylglycerone 3-phosphate + hexadecanoate + H(+) [RHEA:40659] PMID:9553082
  1-hexadecanoylglycerone 3-phosphate + a long-chain fatty acid => a 1-acylglycerone 3-phosphate + hexadecanoate [RHEA:40727]
  Cofactors: FAD
  Location: Peroxisome membrane. Peroxisome
